GTP:phosphoenolpyruvate guanylyltransferase
KEGG reaction R12646

Equation
Phosphoenolpyruvate + GTP <=> Enolpyruvoyl-2-diphospho-5'-guanosine + Diphosphate

Compounds
- Diphosphate (C00013, H4P2O7)
- GTP (C00044, C10H16N5O14P3)
- Phosphoenolpyruvate (C00074, C3H5O6P)
- Enolpyruvoyl-2-diphospho-5'-guanosine (C22297, C13H17N5O13P2)

Pathways
- Methane metabolism (map00680)
- Metabolic pathways (map01100)
- Microbial metabolism in diverse environments (map01120)

Enzymes
- phosphoenolpyruvate guanylyltransferase (EC 2.7.7.105)

Orthologs
- 2-phospho-L-lactate/phosphoenolpyruvate guanylyltransferase (cofC, fbiD, K14941)
